MNXR178256: RXN-5221.c

Reaction: 2 NADP(+) + (R)-menthofuran + 2 H2O = (R)-pulegone + O2 + 2 NADPH
Not balanced or not checked.

The same reaction in each source database:
- ModelSEED rxn28306 (RXN-5221.c): 2 NADPH + O2 + Pulegone = 2 H2O + 2 NADP + (+)-Menthofuran
